Reaction: H2O + NMA-TSAVLQSGFRK(DNP)-NH2 <-> SGFRK(DNP)-NH2 + NMA-TSAVLQ (SABIO-RK)

SARS coronavirus: SARS coronavirus main proteinase (EC 3.4.22.69), 1a (P0C6U8), rep (P0C6X7). Source: SARS-CoV 3CL protease cleaves its C-terminal autoprocessing site by novel subsite cooperativity (PMID 27799534).
  H2O + NMA-TSAVLQSGFRK(DNP)-NH2 => SGFRK(DNP)-NH2 + NMA-TSAVLQ; rate law Michaelis-Menten; recombinant; pH 7.5, 30 °C; kcat 0.37 ± 0.04 s^-1, Km(NMA-TSAVLQSGFRK(DNP)-NH2) 3.9e-05 ± 5.4e-06 M, concentration(NMA-TSAVLQSGFRK(DNP)-NH2) 6.25e-06 to 5e-05 M, concentration(unknown compound) 2.5e-08 M
  NMA-TSAVLQSGFRK(DNP)-NH2 + H2O => SGFRK(DNP)-NH2 + NMA-TSAVLQ; inhibited by VTFQ; rate law Competitive inhibition; recombinant; pH 7.5, 30 °C; Ki(VTFQ) 0.000126 ± 4.2e-05 M, concentration(VTFQ) 0 to 0.0028 M, concentration(NMA-TSAVLQSGFRK(DNP)-NH2) 1.5e-06 M
  NMA-TSAVLQSGFRK(DNP)-NH2 + H2O => NMA-TSAVLQ + SGFRK(DNP)-NH2; inhibited by VTLQ; rate law Competitive inhibition; recombinant; pH 7.5, 30 °C; concentration(VTLQ) 0 to 0.0028 M, Ki(VTLQ) 1.15e-05 ± 6e-06 M, concentration(NMA-TSAVLQSGFRK(DNP)-NH2) 1.5e-06 M
SARS coronavirus: SARS coronavirus main proteinase (EC 3.4.22.69), rep (P0C6X7), 1a (P0C6U8). Source: SARS-CoV 3CL protease cleaves its C-terminal autoprocessing site by novel subsite cooperativity (PMID 27799534).
  H2O + NMA-TSAVLQSGFRK(DNP)-NH2 => NMA-TSAVLQ + SGFRK(DNP)-NH2; inhibited by VTAQ; rate law Competitive inhibition; recombinant; pH 7.5, 30 °C; concentration(NMA-TSAVLQSGFRK(DNP)-NH2) 1.5e-06 M, concentration(VTAQ) 0 to 0.0028 M, Ki(VTAQ) 1.84e-05 ± 9.3e-06 M